# FOLATE_TRANSFORMATIONS

Organism: Arabidopsis thaliana
Source: PlantGSEA

folate transformations

Genes (20):
- SHM4 (serine hydroxymethyltransferase 4)
- MTHFR1 (methylenetetrahydrofolate reductase 1)
- SHM6 (serine hydroxymethyltransferase 6)
- EDA36 (Pyridoxal phosphate (PLP)-dependent transferases superfamily protein)
- AT2G12200 (P-loop containing nucleoside triphosphate hydrolases superfamily protein)
- AT2G35120 (Single hybrid motif superfamily protein)
- MTHFR2 (methylenetetrahydrofolate reductase 2)
- SHM1 (serine transhydroxymethyltransferase 1)
- 5-FCL (5-formyltetrahydrofolate cycloligase)
- GDCH (glycine decarboxylase complex H)
- AT4G00600 (Amino acid dehydrogenase family protein)
- EMB3127 (Amino acid dehydrogenase family protein)
- MS3 (methionine synthase 3)
- SHM7 (serine hydroxymethyltransferase 7)
- THFS (10-formyltetrahydrofolate synthetase)
- AT2G12280 (P-loop containing nucleoside triphosphate hydrolases superfamily protein)
- SHM2 (serine hydroxymethyltransferase 2)
- AT2G38660 (Amino acid dehydrogenase family protein)
- SHM3 (serine hydroxymethyltransferase 3)
- AT3G12290 (Amino acid dehydrogenase family protein)

Collection: other
